# Monoammonium glycyrrhizinate, glycine and DL-methionine
KEGG drug D04993
Also called: Glycyron (TN)

[Properties]
  Component: Monoammonium glycyrrhizinate, Glycine, DL-Methionine

[Efficacy]
  Antiallergic, Liver function improving agent

[Classification]
  Therapeutic category of drugs in Japan > 3  Agents affecting metabolism > 39  Other agents affecting metabolism > 391  Liver disease agents > 3919  Others
  Therapeutic category of drugs in Japan > 4  Agents affecting cellular function > 44  Allergic agents > 449  Miscellaneous > 4490  Miscellaneous

[Comment]
  Therapeutic category: 3919 4490
  Product: D04993<JP>

[Cross-references]
  PubChem: 47206723
